Reaction: UDP-N-acetyl-D-glucosamine + G00163 <=> UDP + G00164
KEGG reaction R05936

Equation
UDP-N-acetyl-D-glucosamine + G00163 <=> UDP + G00164

Pathways
Glycosaminoglycan biosynthesis - heparan sulfate / heparin (map00534)
Metabolic pathways (map01100)

Modules
Glycosaminoglycan biosynthesis, heparan sulfate backbone (M00059)

Enzymes
glucuronosyl-N-acetylglucosaminyl-proteoglycan 4-alpha-N-acetylglucosaminyltransferase (EC 2.4.1.224)

Orthologs
alpha-1,4-N-acetylglucosaminyltransferase EXTL1 (EXTL1, K02368): human EXTL1
alpha-1,4-N-acetylglucosaminyltransferase EXTL3 (EXTL3, K02370): human EXTL3

Comment
EXTL1, EXTL3
